# Banp (BTG3 associated nuclear protein)

Organism: Mus musculus
Source: PhosphoSitePlus regulatory sites

Modified sites with a known effect (2):
- S347 phosphorylation: SFSRRTPsSSSYSAS | function: intracellular localization | process: cell cycle regulation; cell growth, inhibited | note: translocation from nucleus to cytoplasm; anti-tumorigenic activity,  P44 peptide could efficiently activate p53 | PMID 17229733; 20006573
- S370 phosphorylation: PTSELQQsQPQALHY | function: molecular association, regulation; intracellular localization | process: cell cycle regulation; DNA repair, induced; apoptosis, inhibited | protein binding: H2AX (induced) | PMID 25299772

Protein type: Tumor suppressor
UniProt: Q8VBU8
